A KEGG ortholog group

The ortholog described above: bonnadiene synthase
KEGG ortholog K27610
Symbol: bds
EC: 4.2.3.223
